Category: Ileocecum
Organism: Homo sapiens
Source: UniProt tissue, tissue

Members (7):
ADM2, GPBAR1, OSBPL3, PARVG, PROKR2, REG4, SLC6A19